Gpha2 (MGI:MGI:2156541)
Organism: Mus musculus
Type: Gene Ontology causal activity model

Other statements:
- Gpha2 (located in extracellular region) [PMID 12089349]